MNXR205316: reaction in the MetaNetX namespace

Reaction: diphosphate + 3,7,24Thca Coenzyme A + AMP = 3 H(+) + 3alpha,7alpha,24-trihydroxy-5beta-cholestan-26-oic acid + ATP + CoA
Mass and charge balanced.
Compounds:
- diphosphate (MNXM11; chebi:33019), HO7P2, charge -3, SMILES [H]OP(=O)([O-])OP(=O)([O-])[O-]
- 3,7,24Thca Coenzyme A (MNXM1581424; vmhM:M00743), C48H80N7O20P3S, charge 0, SMILES CC(C(=O)SCCNC(=O)CCNC(=O)[C@H](O)C(C)(C)COP(=O)(O)OP(=O)(O)OC[C@H]1O[C@@H](N2C=NC3=C2N=CN=C3N)[C@H](O)[C@@H]1OP(=O)(O)O)C(O)CC[C@@H](C)[C@H]1CC[C@H]2[C@@H]3[C@H](O)C[C@@H]4C[C@H](O)CC[C@]4(C)[C@H]3CC[C@]12C
- AMP (MNXM728294; chebi:456215), C10H12N5O7P, charge -2, SMILES NC1=NC=NC2=C1N=CN2[C@@H]1O[C@H](COP(=O)([O-])[O-])[C@@H](O)[C@H]1O
- H(+) (MNXM1; mnx:PROTON), H, charge 1, SMILES [H+]
- 3alpha,7alpha,24-trihydroxy-5beta-cholestan-26-oic acid (MNXM36915; chebi:48736), C27H46O5, charge 0, SMILES CC(C(=O)O)C(O)CC[C@@H](C)[C@H]1CC[C@H]2[C@@H]3[C@H](O)C[C@@H]4C[C@H](O)CC[C@]4(C)[C@H]3CC[C@]12C
- ATP (MNXM3; chebi:30616), C10H12N5O13P3, charge -4, SMILES NC1=NC=NC2=C1N=CN2[C@@H]1O[C@H](COP(=O)([O-])OP(=O)([O-])OP(=O)([O-])[O-])[C@@H](O)[C@H]1O
- CoA (MNXM727276; chebi:57287), C21H32N7O16P3S, charge -4, SMILES CC(C)(COP(=O)([O-])OP(=O)([O-])OC[C@H]1O[C@@H](N2C=NC3=C2N=CN=C3N)[C@H](O)[C@@H]1OP(=O)([O-])[O-])[C@@H](O)C(=O)NCCC(=O)NCCS

The same reaction in each source database:
- VMH HMR_1756: h + ATP + Coenzyme A + hydroxide ion + 3,7,24THCA => Water + AMP + Diphosphate + 3,7,24Thca Coenzyme A
